CPD-16923 (cpd36651) in ModelSEED biochemistry

formula C19H31O3RS, charge 0; SMILES *SC(=O)C[C@H](O)C[C@H](O)CC[C@@H]1[C@H]2CC[C@@H](C)C[C@@H]2C=C[C@@H]1C

MetaCyc CPD-16923

Formed in:
- 11 NADPH + S-Adenosyl-L-methionine + 19 H+ + 9 Malonyl-CoA + ACP <=> 6 H2O + 11 NADP + 9 CoA + 9 CO2 + S-Adenosyl-homocysteine + CPD-16923 (rxn48525, EC 2.3.1.161)
Consumed in:
- H2O + CPD-16923 <=> H+ + ACP + dihydromonacolin L acid (rxn42599, EC 3.1.2.31)